Pathway figure: Roles of circRNAs in Intervertebral Disc Degeneration: Inflammation, Extracellular Matrix Metabolism, and Apoptosis
Paper: The Roles of circRNAs in Intervertebral Disc Degeneration: Inflammation, Extracellular Matrix Metabolism, and Apoptosis. Hao Li, et al. Anal Cell Pathol (Amst). 2022;2022:9550499. PMC8856834, F3
Text mining of the figure suggests these Homo sapiens genes: TIMP2, MIR583, MIR17, MIR185, BTRC, CEMIP, XIAP, SOX9, MIR34A, MIR182, MIR431, MIR616

Caption: Red-labeled circRNA has a negative effect on the metabolism of extracellular matrix and can promote the catabolism of ECM. However, blue-labeled circRNA plays a role in promoting the anabolism of ECM. Song et al. [] suggested that circRNA_0000253 could promote IDD by adsorbing miRNA-141-5p and downregulating SIRT1. Guo et al. [] revealed that circ-FAM169A promotes IDD development via the miR-583/BTRC signaling pathway. However, Li et al. [] proved that circ-FAM169A promote NPC proliferation and extracellular matrix synthesis by the circ-FAM169A-miR-583 pathway. Cui and Zhang [] suggested that circ_001653 inhibited ECM synthesis of NPCs in IDD by the miR-486-3p/CEMIP axis. Song et al. [] proved that circRNA_104670 is upregulated in human IDD tissues and upregulates MMP-2 by directly sponging miR-17-3p. Guo et al. [] revealed that circ-TIMP2 promoted dysmetabolism of ECM via the miR-185-5p-MMP2 pathway. Xiang et al. [] revealed that circRNA-CIDN downregulated the expression of ECM catabolism enzymes (MMP-3 and MMP-13) and upregulated the level of anabolism markers (collagen II and aggrecan) by the miR-34a-5p/SIRT1 pathway to retard compression-induced ECM degradation. Xie et al. [] demonstrated that circERCC2 can mitigate ECM degradation via targeting miR-182-5p/SIRT1 axis. Cheng et al. [] revealed that circVMA21 could alleviate inflammatory cytokine-induced dysmetabolism of ECM through the miR-200c-XIAP pathway. Wang et al. [] demonstrated that circSEMA4B acts as a sponge and a ceRNA form miR431 in NPCs and competes with GSK-3β and SFRP1 for miR-431 binding, thus inhibiting IL-1β-induced degenerative process in NPCs through Wnt signaling. Wang et al. [] revealed that circular RNA circ-4099 regulates ECM synthesis by blocking miR-616-5p inhibition of Sox9.
